Candidate Homo sapiens genes, from OCR of the figure and alias matching: NOX1, LPO, POR

Caption: The NO/peroxynitrite signaling pathway A. Transformed cells. Arginase controls the level of arginine (#1) which is the substrate for NO synthase (NOS) (#2). A substantial concentration of NOS-derived NO is converted into by NO dioxygenase (NOD) (#3) that is connected to the activity of cytochrome P 450 oxidoreductase (POR). The remaining NO passes the cell membrane (#4) and reacts with NOX1-derived superoxide anions (#5), resulting in the formation of peroxynitrite (ONOO−) (#6). Proton pumps in the cell membrane (#7) favour the protonation of peroxynitrite to peroxynitrous acid (ONOOH) (#8). Peroxynitrous acid readily decomposes into NO2 and hydroxyl radicals (#9), which cause lipid peroxidation (LPO) (#10) and apoptosis induction through the mitochondrial pathway of apoptosis (#11). The oxidation of NO by molecular oxygen (#12) leads to the formation of the peroxynitrite radical (ONOO.), which reacts with NO to form ONOONO (#13). ONOONO decomposes into 2 NO2 (#14). NO2 reacts with NO to form dinitrogentrioxide (N2O3) (#15). NOX1 generates extracellular superoxide anions (#16) that dismutate to H2O2 (#17). , the anion of H2O2 (#18) reacts with N2O3, resulting in the formation of peroxynitrite (#19). The reaction between peroxynitrite and CO2 (#20, 21) leads to the formation of nitrosoperoxycarboxylate () (#22). Nitrosoperoxycarboxylate decomposes into NO2 and the carbonate radical (CO3.–) (#23). CO3·− reacts with H2O2, resulting in the formation of HCO3−+HO2· (#24), followed by the formation of superoxide anions (#25). NO2 reacts with NO to form N2O3 (#26). The reaction between H2O2 and peroxynitrite leads to the formation of singlet oxygen (1O2) (#27), whereas the reaction between H2O2 and hydroxyl radicals (#28, 29) might impair apoptosis induction. B. Tumor cells. The concentration of extracellular NO is controlled through steps #1–#4, as discussed under A. Nox1-derived superoxide anions (#5) dismutate to form H2O2 (#6) that is decomposed by membrane-associated catalase (#7), involving compound I as intermediate (CATFeIV=O·+). Compound I of catalase is generated through interaction of native catalase with one molecule of H2O2 and oxidates NO to (#8). Oxidation of NO impairs the formation of ONOO− (#9, #10). Residual ONOO− is decomposed by catalase in a two step reaction that involves formation of compound I (#11). The oxidation of NO and the decomposition of peroxynitrite by membrane-associated catalase causes a tight control of NO/peroxynitrite signaling.
Paper: Increasing the endogenous NO level causes catalase inactivation and reactivation of intercellular apoptosis signaling specifically in tumor cells. Georg Bauer. Redox Biol. 2015 Dec;6:353-371. PMC4564397, F2
Pathway figure: The NO/peroxynitrite signaling pathway A
